TGFBR3 (transforming growth factor, beta receptor III)
Signalling relations curated in SPIKE. Organism: Homo sapiens.

Member of: TGFbR (family)
Upstream: TGFBR2 activates (+) TGFBR3 by phosphorylation [Blobe 2001, PMID 11323414]
Interacts with: ARRB2 [PMID 12958365]; TGFB3 [PMID 11382746]; TGFB2 [PMID 11278442]; TGFBR2 [PMID 11323414]; GIPC1 [PMID 11546783]; TGFB1 [PMID 8106553, 11278442]